Equation: 6-oxocineole + NADPH + O2 + H(+) = 1,6,6-trimethyl-2,7-dioxabicyclo[3.2.2]nonan-3-one + NADP(+) + H2O
Left side:
- 6-oxocineole: CHEBI:16123; formula C10H16O2, charge 0; SMILES CC1(C)O[C@]2(C)CC[C@H]1CC2=O
- NADPH [NADPH(4−)]: CHEBI:57783; formula C21H26N7O17P3, charge -4; SMILES NC(=O)C1=CN([C@@H]2O[C@H](COP(=O)([O-])OP(=O)([O-])OC[C@H]3O[C@@H](n4cnc5c(N)ncnc54)[C@H](OP(=O)([O-])[O-])[C@@H]3O)[C@@H](O)[C@H]2O)C=CC1
- O2 [dioxygen]: CHEBI:15379; formula O2, charge 0; SMILES O=O
- H(+) [hydron]: CHEBI:15378; formula H, charge 1; SMILES [H+]
Right side:
- 1,6,6-trimethyl-2,7-dioxabicyclo[3.2.2]nonan-3-one: CHEBI:29064; formula C10H16O3, charge 0; SMILES CC12CCC(CC(=O)O1)C(C)(C)O2
- NADP(+) [NADP(3−)]: CHEBI:58349; formula C21H25N7O17P3, charge -3; SMILES NC(=O)c1ccc[n+]([C@@H]2O[C@H](COP(=O)([O-])OP(=O)([O-])OC[C@H]3O[C@@H](n4cnc5c(N)ncnc54)[C@H](OP(=O)([O-])[O-])[C@@H]3O)[C@@H](O)[C@H]2O)c1
- H2O [water]: CHEBI:15377; formula H2O, charge 0; SMILES O
Reaction SMILES (left to right): CC1(C)O[C@]2(C)CC[C@H]1CC2=O.NC(=O)C1=CN([C@@H]2O[C@H](COP(=O)([O-])OP(=O)([O-])OC[C@H]3O[C@@H](N4C=NC5=C4N=CN=C5N)[C@H](OP(=O)([O-])[O-])[C@@H]3O)[C@@H](O)[C@H]2O)C=CC1.O=O.[H+]>>CC12CCC(CC(=O)O1)C(C)(C)O2.NC(=O)C1=CC=C[N+]([C@@H]2O[C@H](COP(=O)([O-])OP(=O)([O-])OC[C@H]3O[C@@H](N4C=NC5=C4N=CN=C5N)[C@H](OP(=O)([O-])[O-])[C@@H]3O)[C@@H](O)[C@H]2O)=C1.[H]O[H]
Status: approved, chemically balanced.

Enzyme classification: EC 1.14.13.51, 6-oxocineole dehydrogenase
Gene Ontology function: GO:0047597 6-oxocineole dehydrogenase activity
Cross-references: MetaCyc 6-OXOCINEOLE-DEHYDROGENASE-RXN; KEGG R02995
Comment: Published in: Williams, D.R., Trudgill, P.W. and Taylor, D.G. Metabolism of 1,8-cineole by Rhodococcus species: ring cleavage reactions. J. Gen. Microbiol. 135 (1989) 1957–1967.
Rhea entry RHEA:24324.
